2-chloro-4-phenylphenol
Gallus gallus, Comparative Toxicogenomics Database, MeSH C012257

Interactions in context:
- 2-chloro-4-phenylphenol inhibits the reaction [[6-fluorotestosterone co-treated with Norgestrel] binds to and results in increased activity of AR protein] (PMID 33049310)
- 2-chloro-4-phenylphenol binds to and results in increased activity of ESR1 protein (PMID 33049310)
